iJN1463: genome-scale metabolic model of Pseudomonas putida KT2440
A model in the BiGG Models knowledgebase.

The model has 2927 reactions, 2153 metabolites and 1462 genes. Metabolites by compartment: cytosol 1339, periplasm 465, extracellular space 349.

Subsystems (reactions, genes):
- Extracellular exchange: 348, 0
- Transport, Outer Membrane: 302, 38
- Transport, Inner Membrane: 217, 131
- Fatty Acid Metabolism: 210, 23
- Glycerophospholipid Metabolism: 155, 29
- PHAs Metabolism: 152, 11
- Transport, ABC system: 137, 157
- Purine Metabolism: 77, 55
- Iron uptake and metabolism: 76, 53
- Fatty Acid, Biosynthesis: 75, 25
- Cell Envelope Biosynthesis, Peptidoglycan Biosynthesis: 51, 29
- Pyrimidine Metabolism: 50, 31
- Unassigned: 42, 51
- Alginate biosynthesis: 40, 23
- Alternate Carbon and Nitrogen source, Amines and Polyamines Metabolism: 40, 49
- Cofactor and Prosthetic Group Biosynthesis, Porphyrin and Chlorophyll Metabolism: 38, 35
- Valine, Leucine, and Isoleucine Metabolism: 35, 24
- Lysine Metabolism: 33, 34
- Heavy Metal Tolerance: 32, 22
- Intracellular demand: 31, 0
- Aromatic Compounds Degradation, Toluene Pathway: 30, 17
- Arginine and Proline Metabolism: 28, 30
- Phenylalanine Tyrosine Tryptophan Biosynthesis: 27, 24
- Transport, solvent extrusion: 26, 18
- Aromatic Compounds Degradation, B Ketoadipate pathway: 26, 32
- Alternate Carbon and Nitrogen source, Dipeptide Metabolism: 24, 7
- Sulfur Metabolism: 23, 21
- tRNA Charging: 23, 26
- TCA Cycle: 20, 28
- Glycolysis: 18, 24
- Glutamate Metabolism: 17, 19
- Histidine Metabolism: 17, 17
- Alternate Carbon and Nitrogen source, D Amino acids Metabolism: 15, 7
- Alternate Carbon and Nitrogen source, Nucleotide Metabolism: 15, 14
- Cofactor and Prosthetic Group Biosynthesis, Biotin Biosynthesis: 15, 12
- Glycine, Serine and threonine metabolism: 15, 24
- Cell Envelope Biosynthesis, Lipid A Biosynthesis: 15, 14
- Cell Envelope Biosynthesis, O antigen Biosynthesis: 15, 14
- Starch and Sucrose Metabolism: 15, 14
- Cofactor and Prosthetic Group Biosynthesis, Terpenoid backbone biosynthesis: 14, 11
- Methionine Metabolism: 14, 14
- Cofactor and Prosthetic Group Biosynthesis, Folate Biosynthesis: 14, 14
- Cell Envelope Biosynthesis, LPS Biosynthesis: 14, 7
- Cofactor and Prosthetic Group Biosynthesis, Molybdopterin Biosynthesis: 14, 13
- Alternate Carbon: 13, 9
- Cell Envelope Biosynthesis: 13, 20
- Cofactor and Prosthetic Group Biosynthesis, Nicotinamide Biosynthesis: 13, 9
- Cofactor and Prosthetic Group Biosynthesis, Queuosine biosynthesis: 13, 7
- Aromatic Compounds Degradation, Phenylacetyl CoA Catabolom: 13, 22
- Gluconeogenesis: 12, 16
- Glyoxylate and dicarboxylate metabolism: 11, 12
- Xenobiotic tolerance: 11, 12
- Oxidative Phosphorylation: 10, 48
- Cofactor and Prosthetic Group Biosynthesis, Ubiquinone biosynthesis: 10, 11
- Cofactor and Prosthetic Group Biosynthesis, Pantothenate and CoA Biosynthesis: 10, 13
- Cofactor and Prosthetic Group Biosynthesis, Vitamin B6 Metabolism: 10, 9
- Alternate Carbon, Ascorbate and Aldarate Metabolism: 9, 9
- Cofactor and Prosthetic Group Biosynthesis, Riboflavin Metabolism: 9, 9
- Cofactor and Prosthetic Group Biosynthesis, Thiamine Metabolism: 8, 10
- Alanine and Aspartate Metabolism: 8, 11
- Cysteine Metabolism: 8, 9
- Cofactor and Prosthetic Group Biosynthesis, FeS clusters metabolism: 8, 7
- Alternate Carbon, Levulinate Metabolism: 8, 5
- Urea cycleamino group metabolism: 7, 16
- Alternate Carbon, Propanoate Metabolism: 7, 6
- Cofactor and Prosthetic Group Biosynthesis, One Carbon pool by folate: 7, 11
- Pentose Phosphate Pathway: 7, 7
- Inorganic polyphosphates metabolism: 7, 4
- Cofactor and Prosthetic Group Biosynthesis,  Pyrroloquinoline quinone biosynthesis: 6, 4
- Aromatic Compounds Degradation, Homogentisate pathway: 6, 8
- Formaldehyde Metabolism: 6, 13
- Pyruvate Metabolism: 6, 10
- Butanoate Metabolism: 6, 9
- Aromatic Compounds Degradation, Nicotinic acid pathway: 6, 7
- Nucleotide Salvage Pathway: 6, 4
- Cell Envelope Biosynthesis, Biosynthesis of L glycero D manno heptose, Hep: 5, 4
- Alternate Carbon, Ribose Metabolism: 5, 5
- Aliphatic open-chain ketones metabolism: 5, 1
- Alternate Carbon and Nitrogen source, Ectoine Metabolism: 4, 6
- Biomass and maintenance functions: 4, 1
- Aromatic Compounds Degradation, Gallic acid Metabolism: 4, 4
- Cofactor and Prosthetic Group Biosynthesis: 4, 5
- Plant growth promoting: 4, 4
- Nitrogen Metabolism: 4, 4
- Phosphonate and phosphinate metabolism: 4, 3
- Alternate Carbon and Nitrogen source, Hydroxy proline metabolism: 3, 3
- Cell Envelope Biosynthesis, Cellulose Metabolism: 3, 5
- Alternate Carbon, Fructose Metabolism: 3, 5
- Intracellular source/sink: 2, 0
- Murein Recycling: 2, 4
- Alternate Carbon, Butanediol Metabolism: 2, 5

Biomass reaction Biomass P putida KT2440  aa DNA RNA ATP murein FA ions: 0.000223 10-Formyltetrahydrofolate [cytosol] + 0.000223 [2Fe-2S] iron-sulfur cluster [cytosol] + 0.000223 [4Fe-4S] iron-sulfur cluster [cytosol] + 0.000223 5-Methyltetrahydrofolate [cytosol] + 0.000279 Acetyl-CoA [cytosol] + 0.598267 L-Alanine [cytosol] + 0.000223 S-Adenosyl-L-methionine [cytosol] + 0.354251 L-Arginine [cytosol] + 0.158931 L-Asparagine [cytosol] + 0.284685 L-Aspartate [cytosol] + 46.9189 ATP [cytosol] + 0.000223 Biotinyl 5 AMP [cytosol] + 0.004226 Calcium [cytosol] + 0.000223 Chorismate [cytosol] + 0.004226 Chloride [cytosol] + 0.000167 Coenzyme A [cytosol] + 0.002817 Co2+ [cytosol] + 0.159783 CTP [cytosol] + 0.002817 Copper [cytosol] + 0.055652 L-Cysteine [cytosol] + 0.010804 DATP [cytosol] + 0.01721 DCTP [cytosol] + 0.017423 DGTP [cytosol] + 0.010854 DTTP [cytosol] + 0.000223 Flavin adenine dinucleotide oxidized [cytosol] + 0.00634 Fe2+ [cytosol] + 0.00634 Iron (Fe3+) [cytosol] + 0.251507 L-Glutamine [cytosol] + 0.301809 L-Glutamate [cytosol] + 0.431309 Glycine [cytosol] + 0.210704 GTP [cytosol] + 41.3974 H2O [cytosol] + 0.000223 Heme O [cytosol] + 0.126289 L-Histidine [cytosol] + 0.244551 L-Isoleucine [cytosol] + 0.158509 Potassium [cytosol] + 0.628769 L-Leucine [cytosol] + 3e-06 Lipoate (protein bound) [cytosol] + 0.180336 L-Lysine [cytosol] + 3.1e-05 Malonyl CoA [cytosol] + 0.122008 L-Methionine [cytosol] + 0.007044 Magnesium [cytosol] + 0.000223 5,10-Methylenetetrahydrofolate [cytosol] + 0.002817 Molybdate [cytosol] + 0.012699 Two disacharide linked murein units, pentapeptide crosslinked tetrapeptide (A2pm->D-ala) (middle of chain) [periplasm] + 0.003522 Sodium [cytosol] + 0.001786 Nicotinamide adenine dinucleotide [cytosol] + 4.4e-05 Nicotinamide adenine dinucleotide - reduced [cytosol] + 0.000111 Nicotinamide adenine dinucleotide phosphate [cytosol] + 0.000335 Nicotinamide adenine dinucleotide phosphate - reduced [cytosol] + 0.010567 Ammonium [cytosol] + 0.002817 Nickel [cytosol] + 0.00858 Phosphatidylethanolamine (dihexadecanoyl, n-C16:0) [cytosol] + 0.042623 Phosphatidylethanolamine (dihexadec-9enoyl, n-C16:1) [cytosol] + 0.002855 Phosphatidylethanolamine (dioctadecanoyl, n-C18:0) [cytosol] + 0.019426 Phosphatidylethanolamine (dioctadec-11-enoyl, n-C18:1) [cytosol] + 0.004743 Phosphatidylglycerol (dihexadecanoyl, n-C16:0) [cytosol] + 0.023561 Phosphatidylglycerol (dihexadec-9-enoyl, n-C16:1) [cytosol] + 0.001578 Phosphatidylglycerol (dioctadecanoyl, n-C18:0) [cytosol] + 0.010738 Phosphatidylglycerol (dioctadec-11-enoyl, n-C18:1) [cytosol] + 0.191038 L-Phenylalanine [cytosol] + 0.000223 Protoheme [cytosol] + 0.011635 Phospho 6 heptosyl 1 3 ethanolaminephosphate 2 phospho 4 heptosyl 1 5 kdo2 lipidA [cytosol] + 0.26328 L-Proline [cytosol] + 0.03327 Putrescine [cytosol] + 0.000223 Pyridoxal 5'-phosphate [cytosol] + 0.000223 Ubiquinol-8 [cytosol] + 0.000223 Riboflavin [cytosol] + 0.301274 L-Serine [cytosol] + 0.000223 Siroheme [cytosol] + 0.003522 Sulfate [cytosol] + 9.8e-05 Succinyl-CoA [cytosol] + 0.000223 5,6,7,8-Tetrahydrofolate [cytosol] + 0.256324 L-Threonine [cytosol] + 0.077592 L-Tryptophan [cytosol] + 0.135921 L-Tyrosine [cytosol] + 5.5e-05 Undecaprenyl diphosphate [cytosol] + 0.143215 UTP [cytosol] + 0.389034 L-Valine [cytosol] + 0.002817 Zinc [cytosol] => 46.7502 ADP [cytosol] + 46.7502 H+ [cytosol] + 46.7467 Phosphate [cytosol] + 0.73868 Diphosphate [cytosol]

Biomass reaction Biomass P putida KT2440  aa DNA RNA ATP murein FA ions soluble: 0.000223 10-Formyltetrahydrofolate [cytosol] + 0.000223 [2Fe-2S] iron-sulfur cluster [cytosol] + 0.000223 [4Fe-4S] iron-sulfur cluster [cytosol] + 0.000223 5-Methyltetrahydrofolate [cytosol] + 0.000279 Acetyl-CoA [cytosol] + 0.000223 Adenosylcobalamin [cytosol] + 0.598267 L-Alanine [cytosol] + 0.000223 S-Adenosyl-L-methionine [cytosol] + 0.354251 L-Arginine [cytosol] + 0.158931 L-Asparagine [cytosol] + 0.284685 L-Aspartate [cytosol] + 46.9189 ATP [cytosol] + 0.000223 Bis-molybdopterin guanine dinucleotide [cytosol] + 0.000223 Biotinyl 5 AMP [cytosol] + 0.004226 Calcium [cytosol] + 0.000223 Chorismate [cytosol] + 0.004226 Chloride [cytosol] + 1.8e-05 Cardiolipin (tetratetradecanoyl, n-C14:0) [periplasm] + 0.000578 Cardiolipin (tetrahexadecanoyl, n-C16:0) [periplasm] + 0.002873 Cardiolipin (tetrahexadec-9-enoyl, n-C16:1) [periplasm] + 0.000192 Cardiolipin (tetraoctadecanoyl, n-C18:0) [periplasm] + 0.001309 Cardiolipin (tetraoctadec-11-enoyl, n-C18:1) [periplasm] + 0.000167 Coenzyme A [cytosol] + 0.002817 Co2+ [cytosol] + 0.00041 Cyclopropane phosphatidylethanolamine (dihexadec-9,10-cyclo-anoyl, n-C16:0 cyclo) [cytosol] + 0.000226 Cyclopropane phosphatidylglycerol (dihexadec-9,10-cyclo-anoyl, n-C16:0 cyclo) [cytosol] + 0.159783 CTP [cytosol] + 0.002817 Copper [cytosol] + 0.055652 L-Cysteine [cytosol] + 0.010804 DATP [cytosol] + 0.01721 DCTP [cytosol] + 0.017423 DGTP [cytosol] + 0.010854 DTTP [cytosol] + 0.000223 Flavin adenine dinucleotide oxidized [cytosol] + 0.00634 Fe2+ [cytosol] + 0.00634 Iron (Fe3+) [cytosol] + 0.251507 L-Glutamine [cytosol] + 0.301809 L-Glutamate [cytosol] + 0.431309 Glycine [cytosol] + 0.000223 Reduced glutathione [cytosol] + 0.210704 GTP [cytosol] + 41.3974 H2O [cytosol] + 0.000223 Heme O [cytosol] + 0.126289 L-Histidine [cytosol] + 0.244551 L-Isoleucine [cytosol] + 0.158509 Potassium [cytosol] + 0.628769 L-Leucine [cytosol] + 0.000223 Lipoate (protein bound) [cytosol] + 0.008696 Lipopolysacharide LPS from P putida KT2440 [extracellular space] + 0.180336 L-Lysine [cytosol] + 3.1e-05 Malonyl CoA [cytosol] + 0.122008 L-Methionine [cytosol] + 0.007044 Magnesium [cytosol] + 0.000223 5,10-Methylenetetrahydrofolate [cytosol] + 0.002817 Manganese [cytosol] + 0.002817 Molybdate [cytosol] + 0.000223 Molybdopterin guanine dinucleotide [cytosol] + 0.001979 Two linked disacharide tripeptide murein units (uncrosslinked, middle of chain) [periplasm] + 0.000326 Two disacharide linked murein units, tripeptide crosslinked tetrapeptide (A2pm->D-ala) (middle of chain) [periplasm] + 0.007917 Two linked disacharide tetrapeptide murein units (uncrosslinked, middle of chain) [periplasm] + 0.002941 Two disacharide linked murein units, tetrapeptide corsslinked tetrapeptide (A2pm->D-ala) (middle of chain) [periplasm] + 6.6e-05 Three disacharide linked murein units (tetrapeptide crosslinked tetrapeptide (A2pm->D-ala) & tetrapeptide corsslinked tetrapeptide (A2pm->D-ala)) (middle of chain) [periplasm] + 0.003522 Sodium [cytosol] + 0.001786 Nicotinamide adenine dinucleotide [cytosol] + 4.4e-05 Nicotinamide adenine dinucleotide - reduced [cytosol] + 0.000111 Nicotinamide adenine dinucleotide phosphate [cytosol] + 0.000335 Nicotinamide adenine dinucleotide phosphate - reduced [cytosol] + 0.010567 Ammonium [cytosol] + 0.002817 Nickel [cytosol] + 0.000251 Phosphatidylethanolamine (ditetradecanoyl, n-C14:0) [cytosol] + 0.007882 Phosphatidylethanolamine (dihexadecanoyl, n-C16:0) [cytosol] + 0.039155 Phosphatidylethanolamine (dihexadec-9enoyl, n-C16:1) [cytosol] + 0.002622 Phosphatidylethanolamine (dioctadecanoyl, n-C18:0) [cytosol] + 0.017845 Phosphatidylethanolamine (dioctadec-11-enoyl, n-C18:1) [cytosol] + 0.000138 Phosphatidylglycerol (ditetradecanoyl, n-C14:0) [cytosol] + 0.004354 Phosphatidylglycerol (dihexadecanoyl, n-C16:0) [cytosol] + 0.021632 Phosphatidylglycerol (dihexadec-9-enoyl, n-C16:1) [cytosol] + 0.001449 Phosphatidylglycerol (dioctadecanoyl, n-C18:0) [cytosol] + 0.009859 Phosphatidylglycerol (dioctadec-11-enoyl, n-C18:1) [cytosol] + 0.191038 L-Phenylalanine [cytosol] + 0.000223 Protoheme [cytosol] + 0.000223 Reduced pyrroloquinoline-quinone [cytosol] + 0.26328 L-Proline [cytosol] + 0.03327 Putrescine [cytosol] + 0.000223 Pyridoxal 5'-phosphate [cytosol] + 0.000223 Pyoverdine P putida specific [extracellular space] + 0.000223 Ubiquinol-8 [cytosol] + 0.000223 Riboflavin [cytosol] + 0.301274 L-Serine [cytosol] + 0.000223 Siroheme [cytosol] + 0.003522 Sulfate [cytosol] + 9.8e-05 Succinyl-CoA [cytosol] + 0.000223 5,6,7,8-Tetrahydrofolate [cytosol] + 0.000223 Tetrahydromonapterin [cytosol] + 0.000223 Thiamine diphosphate [cytosol] + 0.256324 L-Threonine [cytosol] + 0.077592 L-Tryptophan [cytosol] + 0.135921 L-Tyrosine [cytosol] + 5.5e-05 Undecaprenyl diphosphate [cytosol] + 0.143215 UTP [cytosol] + 0.389034 L-Valine [cytosol] + 0.002817 Zinc [cytosol] => 46.7502 ADP [cytosol] + 46.7502 H+ [cytosol] + 46.7467 Phosphate [cytosol] + 0.73868 Diphosphate [cytosol]